EC 2.1.1.285: demethyldecarbamoylnovobiocin O-methyltransferase

Reaction catalysed:
- desmethyldescarbamoylnovobiocin + S-adenosyl-L-methionine = descarbamoylnovobiocin + S-adenosyl-L-homocysteine + H(+)
Comments:
- The enzyme is involved in the biosynthesis of the aminocoumarin antibiotic novobiocin.
Class: Transferases (EC 2.-.-.-) > Transferring one-carbon groups (EC 2.1.-.-) > Methyltransferases (EC 2.1.1.-)
Rhea reactions: desmethyldescarbamoylnovobiocin + S-adenosyl-L-methionine = descarbamoylnovobiocin + S-adenosyl-L-homocysteine + H(+) (RHEA:36655)
Cofactors recorded on its proteins: Mg(2+) (1)
Pathways recorded on its proteins:
- Antibiotic biosynthesis; novobiocin biosynthesis (1)

Swiss-Prot proteins (1 in 1 organisms):
- Streptomyces niveus (Streptomyces spheroides): novP (Q9L9F2)
